The Formate-Nitrite Transporter (FNT) Family (TC 1.A.16)
========================================================

Transporter Classification Database family. Class 1: Channels/Pores; subclass 1.A: α-Type Channels. Superfamily: Major Intrinsic Protein (MIP) Superfamily. 22 transport systems.

1.A.16.1.1  Formate uptake/efflux permease, FocA. It catalyzes bidirectional transport, has a pentameric aquaporin-like (TC# 1.A.8) structure, and may function by a channel-type mechanism (Falke et al., 2009; Wang et al. 2009). The structure at 2.25 Å resolution has been determined (Wang et al., 2009). The protein is encoded in an operon with pyruvate-formate lyase, PflB. A pyruvate:formate antiport mechanism has been suggested (Moraes and Reithmeier 2012). The C-terminal 6 aas are required for formate transport, but not for homopentamer formation (Hunger et al. 2017). The N-terminus of FocA interacts with PflB, and this interaction is essential for optimal formate translocation (Doberenz et al. 2014). In fact, the GREs, TdcE and PflB, interact with the FNT channel protein, probably to control formate translocation by FocA (Falke et al. 2016). The lipophilic constrictions of FocA mainly act as barriers to isolate the central histidine from the aqueous bulk, preventing protonation via proton wires. Thus, an FNT transport model is supported in which the central histidine is uncharged, and weak acid substrate anion protonation occurs in the vestibule regions of the transporter before passing the constrictions (Schmidt and Beitz 2021). An interplay between the conserved pore residues Thr-91 and His-209 controls formate translocation through the FocA channel (Kammel et al. 2022). T91 is essential for formate permeation in both directions; however, it is particularly important to allow anion efflux. H209 is essential for formate uptake by FocA, strongly suggesting that protonation-deprotonation of this residue plays a role in formate uptake. These observations substantiate the premise that efflux and influx of formate by FocA are mechanistically distinct processes that are controlled by the interplay between T91 and H209 (Kammel et al. 2022).
Example: FocA of E. coli (P0AC23) [Bacteria]
Protein: focA (P0AC23) - Formate channel FocA - Escherichia coli (strain K12) - 6 TMS - Cell inner membrane / Multi-pass membrane protein
Structures: 3kcu, 3q7k
PMIDs: 2651404, 8905232, 9278503, 16738553, 8022272, 15919996
Pfam: PF01226

1.A.16.1.2  Probable formate transporter 2 (Formate channel 2), FocB (Andrews et al. 1997).
Example: FocB of Escherichia coli [Bacteria]
Substrates: formate
Protein: focB (P77733) - Formate channel FocB - Escherichia coli (strain K12) - 6 TMS - Cell inner membrane / Multi-pass membrane protein
PMIDs: 9205837, 9278503, 16738553, 15919996
Pfam: PF01226

1.A.16.1.3  Formate channel, FocA. Competition of formate by Thr90 from the Ω loop may open the channel (Waight et al., 2010).
Example: FocA of Vibrio cholerae (F9A868) [Bacteria]
Substrates: formate
Protein: F9A868 - Putative formate transporter 1 - Vibrio cholerae HCUF01 - 6 TMS

1.A.16.2.1  Formate-specific channel protein, FdhC of 280 aas (Nölling and Reeve 1997).
Example: FdhC of Methanobacterium thermoformicium [Euryarchaea]
Substrates: formate
Protein: fdhC (P35839) - Probable formate transporter - Methanobacterium formicicum - 8 TMS - Cell membrane / Multi-pass membrane protein

1.A.16.2.2  Nitrite uptake porter, NitA (Unkles et al., 1991; 2011)
Example: NitA of Aspergillus (Emericella) nidulans [Fungi]
Substrates: nitrate
Protein: ANIA_08647 (Q5AST3) - Formate/nitrate family transporter (Eurofung) - Emericella nidulans (strain FGSC A4 / M139) - 6 TMS
PMIDs: 19146970, 16372000
Pfam: PF01226

1.A.16.2.3  Probable formate uptake permease (Wood et al., 2003).
Example: FdhC of Methanococcus maripaludis [Archaea]
Substrates: formate
Protein: Q6LXP8 - Formate transporter - Methanococcus maripaludis (strain S2 / LL) - 6 TMS

1.A.16.2.4  Nitrite uptake porter of 355 aas, Nar1.
Example: Nar1 of Chlamydomonas reinhardtii (Chlamydomonas smithii) [Algae]
Substrates: nitrite, nitrite
Protein: Q9LE25 - Nitrite transporter NAR1 - Chlamydomonas reinhardtii - 8 TMS

1.A.16.2.5  Nitrite channel transporter, NirC, of 382 aas. Structure/function studies including the x-ray structure of the Salmonella orthologue have been reported (Rycovska-Blume et al. 2015).
Example: NirC of Thermofilum pendens [Archaea]
Substrates: nitrite
Protein: TPEN_RS00950 (A1RWM1) - Formate/nitrite transporter - Thermofilum pendens (strain Hrk 5) - 8 TMS

1.A.16.2.6  Nitrite/Nitrate exporter of 476 aas, Nar1 (Cabrera et al. 2014).
Example: Nar1 of Pichia angusta (Yeast) (Hansenula polymorpha) [Fungi]
Substrates: nitrite, nitrate
Protein: T2I725 - Nitrite and nitrate extrusion permease - Pichia angusta (Yeast) - 6 TMS

1.A.16.2.7  FNT protein of 313 aas and 6 TMSs that transports L-lactacte (Wiechert et al. 2017). Trophozoites are inhibited by drugs such as MMVOO7839 (Golldack et al. 2017, Hapuarachchi et al. 2017). It seems to transport lactic acid which allows concentrative uptake (Bader and Beitz 2020). However, it exports lactate from inside the parasite to the surrounding parasitophorous vacuole within the erythrocyte cytosol (Lyu et al. 2021).
Example: PfFNT of Plasmodium falciparum
Substrates: lactate
Protein: SCP04225.1 - formate-nitrite transporter, putative - Plasmodium falciparum - 6 TMS

1.A.16.2.8  Formate/nitrite (FNT) transporter of 356 aas and 6 TMSs.
Example: FNT of Entamoeba histolytica
Substrates: formate, nitrite
Protein: EHI_198990 (C4LWU5) - Formate-nitrite transporter - Entamoeba histolytica (strain ATCC 30459 / HM-1:IMSS / ABRM) - 7 TMS

1.A.16.2.9  Lactate/formate/nitrate antiporter, or lactate:H+ symporter, FNT, possibly energized by the pmf. It is similar to 1.A.16.2.7, two proteins that are are 74% identical to each other). 3-D structures have been elucidated (PDB# 7E26 and 7E27). It is essential and druggable In vivo (Davies et al. 2023).
Example: Lactate/formate:H+ symporter (release from the cytoplasm) of Plasmodium falciparum
Substrates: formate, lactate, nitrate
Protein: PF3D7_0316600 (O77389) - Formate-nitrite transporter - Plasmodium falciparum (isolate 3D7) - 6 TMS - Membrane / Multi-pass membrane protein

1.A.16.3.1  Nitrite uptake/efflux channel (Jia et al. 2009).
Example: NirC of E. coli (P0AC26) [Bacteria]
Substrates: nitrite
Protein: nirC (P0AC26) - Nitrite transporter NirC - Escherichia coli (strain K12) - 6 TMS - Cell inner membrane / Multi-pass membrane protein
Structures: 4fc4
PMIDs: 2543955, 2200672, 9278503, 16738553, 15919996
Pfam: PF01226

1.A.16.3.2  Uncharacterized transporter YwcJ
Example: YwcJ of Bacillus subtilis [Bacilli]
Protein: ywcJ (P39608) - Uncharacterized transporter YwcJ - Bacillus subtilis (strain 168) - 6 TMS - Cell membrane / Multi-pass membrane protein
PMIDs: 2163394, 7934828, 9384377
Pfam: PF01226

1.A.16.3.3  Hydrosulfide (hydrogen sulfide; HS-), Fnt3 (Hsc) channel. Also probably transports chloride, formate and nitrite. The 3-d crystal structure (2.2Å resolution in the closed state) is known (PDB# 3TE2) (Czyzewski and Wang, 2012). The Fnt3 gene is linked to the asrABC operon encoding the sulfite (SO32-) reductase that gives HS- as the product (Czyzewski and Wang 2012).
Example: Hsc or Fnt3 HS- channel of Clostridium difficile (Q186B7) [Bacteria]
Substrates: hydrosulfide
Protein: Q186B7 - Putative formate/nitrite transporter - Clostridium difficile (strain 630) - 6 TMS
Structures: 3TDO, 3TDP, 3TDR, 3TDS, 3TDX, 3TE0, 3TE1, 3TE2

1.A.16.3.4  Nitrite transporter, NirC, of 268 aas and 6 TMSs (Park et al. 2008).
Example: NirC of Klebsiella oxytoca
Substrates: nitrate
Protein: K6JRX1 - Nitrite transporter NirC - Klebsiella oxytoca M5al - 6 TMS

1.A.16.3.5  Formate channel of 283 aas and 6 TMSs, Fnt or FdhC. Its function has been veritifed (Helmstetter et al. 2019).
Example: FdhC of Bacillus thuringiensis
Substrates: formate
Protein: F0PTD8 - Formate/nitrite transporter family protein - Bacillus thuringiensis subsp. finitimus (strain YBT-020) - 6 TMS

1.A.16.4.1  Inner membrane protein, YfdC (310aas; 6 TMSs). May be involved in surfactant resistance (Nakata et al. 2010).
Example: YfdC of E. coli (P37327) [Proteobacteria]
Substrates: anion, surfactant
Protein: yfdC (P37327) - Inner membrane protein YfdC - Escherichia coli (strain K12) - 6 TMS - Cell inner membrane / Multi-pass membrane protein
PMIDs: 9205837, 9278503, 16738553, 15919996
Pfam: PF01226

1.A.16.4.2  Putative FNT transporter of 346 aas
Example: FNT transporter of Psychrobacter arcticus [Proteobacteria]
Protein: Q4FQK9 - Formate/nitrite transporter family (FNT) - Psychrobacter arcticus (strain DSM 17307 / 273-4) - 6 TMS

1.A.16.4.3  FNT homologue of 313 aas
Example: FNT homologue of Salinarchaeum sp. Harcht-Bsk1 [Euryarchaeota]
Protein: R4VYX5 - Formate/nitrite transporter - Salinarchaeum sp. Harcht-Bsk1 - 6 TMS

1.A.16.5.1  FNT homologue of 230 aas
Example: FNT homologue of Acholeplasma palmae [Tenericutes]
Protein: U4KLF9 - Formate/nitrite transporter superfamily protein - Acholeplasma palmae (strain ATCC 49389 / J233) - 6 TMS

1.A.16.5.2  FNT homologue of 213 aas
Example: FNT homologue of Acholeplasma laidlawii [Tenericutes]
Protein: ACL_RS03255 (A9NFY8) - Integral membrane protein - Acholeplasma laidlawii (strain PG-8A) - 6 TMS